# compound 19a [PMID: 30503936]
Type: synthetic organic

Targets:
AXL receptor tyrosine kinase [AXL] (inhibitor, inhibition; pIC50 7.3; human; PMID 30503936)
epidermal growth factor receptor [EGFR] (inhibitor, inhibition; pIC50 6.3; human; PMID 30503936)
Insulin-like growth factor I receptor [IGF1R] (inhibitor, inhibition; pIC50 5.7; human; PMID 30503936)
kinase insert domain receptor [KDR] (inhibitor, inhibition; pIC50 6.1; human; PMID 30503936)
KIT proto-oncogene, receptor tyrosine kinase [KIT] (inhibitor, inhibition; pIC50 7.2; human; PMID 30503936)
macrophage stimulating 1 receptor [MST1R] (inhibitor, inhibition; pIC50 8.5; human; PMID 30503936)
MET proto-oncogene, receptor tyrosine kinase [MET] (inhibitor, inhibition; pIC50 7.8; human; PMID 30503936)
SRC proto-oncogene, non-receptor tyrosine kinase [SRC] (inhibitor, inhibition; pIC50 6.6; human; PMID 30503936)